Automatic matches of the figure's words to Homo sapiens gene names (unchecked): TLR4, IL27, IL6, CXCL8, IL27RA

Caption: Schematic diagrams illustrating the complex activities and interactions contributing to a chronic state of inflammation in benign prostatic hyperplasia (BPH), and interleukin-27 (IL-27)/IL-27 receptor, alpha subunit (IL-27RA) signaling in modulation of inflammatory responses in BPH-1 cells and chronic inflammation in BPH progression. (A) Exogenous factors, such as LPS, activate the TLR4 pathway in BPH epithelial cells and induce production of inflammatory cytokines, which stimulate prostatic stromal and immune cells, and develop complex activities and feedback interactions that contribute to a chronic state of inflammation in BPH. (B) Left: In epithelial cells of BPH with less or absent expression of IL-27RA, Lipopolysaccharide (LPS)-activated toll-like receptor 4 (TLR4) signaling pathways induce production of proinflammatory and proliferative cytokines, interleukin-6 (IL-6) and IL-8, which lead to increased chronic inflammation and progression of BPH. Right: In epithelial cells of BPH with more or prominent expression of IL-27RA, activated IL-27/IL-27RA signaling suppresses production of IL-6 and IL-8 induced by the LPS/TLR4 pathway and attenuates chronic inflammation and progression of BPH.
Paper: IL-27/IL-27RA signaling may modulate inflammation and progression of benign prostatic hyperplasia via suppressing the LPS/TLR4 pathway. Hua-Cheng Lo, et al. Transl Cancer Res. 2020 Aug;9(8):4618-4634. PMC8798123, F6
Pathway figure: IL-27/IL-27RA signaling may modulate inflammation and progression of benign prostatic hyperplasia via suppressing the LPS/TLR4 pathway
